CDP-diacylglycerol biosynthesis IV

Organism: Arabidopsis thaliana
Source: AraCyc 15.0

Steps:
1. sn-glycerol 3-phosphate + an oleoyl-[acp] => a soluble [acyl-carrier protein] + 1-oleyl-2-lyso-phosphatidate (EC 2.3.1.15; RXNQT-4391)
   enzyme: glycerol-3-phosphate O-oleoyltransferase, encoded by ATS1 (AT1G32200.1); located in chloroplast stroma; evidence: author statement, curator inference, PMID 22303259, 16774646
2. 1-oleyl-2-lyso-phosphatidate + a palmitoyl-[acp] => a soluble [acyl-carrier protein] + 1-18:1-2-16:0-phosphatidate (EC 2.3.1.51; RXNQT-4388)
   enzyme: oleoyl-lysophosphatidate acyltransferase, encoded by ATS2 (AT4G30580.1); evidence: author statement, curator inference, PMID 22303259
3. CTP + 1-18:1-2-16:0-phosphatidate + H+ => CDP-1-18:1(9Z)-2-16:0-glycerol + diphosphate (EC 2.7.7.41; RXNQT-4389)
   enzyme: 1-oleoyl-2-palmitoyl-phosphatidate cytidylyltransferase, encoded by CDS5 (AT3G60620.1); located in plastid membrane, plastid; evidence: curator inference, PMID 20442275, 22303259
   enzyme: 1-oleoyl-2-palmitoyl-l phosphatidate cytidylyltransferase, encoded by CDS4 (AT2G45150.1); located in plastid membrane, plastid; evidence: curator inference, PMID 20442275, 22303259
4. CDP-1-18:1(9Z)-2-16:0-glycerol + sn-glycerol 3-phosphate => CMP + H+ + phosphatidylglycerophosphate (1-octadecenoyl(9Z), 2-palmitoyl) (EC 2.7.8.5; RXNQT-4392)
   enzyme: CDP-1-oleoyl-2-palmitoyl-glycerol glycerol-3-phosphate 3-phosphatidyltransferase, encoded by pgps1 (AT2G39290.1); located in chloroplast, mitochondrion; evidence: curator inference, PMID 11741606, 22303259

Genes (6): ATS1, ATS2, CDS5, CDS4, PGP1, AT3G47630

Identifier: PWYQT-4482
Synonyms: CDP-diacylglycerol biosynthesis (plastidic)
Pathway class: Pathways
Evidence: author statement
References: PMID 22303259
